NOC4L: pathway-derived functional interactions
Reactome functional interaction network. Organism: Homo sapiens.

NOC4L is acted on by [activation, catalysis] EXOSC10, EXOSC5, MTREX, XRN2.
NOC4L is acted on by [activation, same complex, shared input] FCF1, HEATR1, NOL11, NOL6, RPS14, RPS2, RPS6, RPS7, RPS9, RRP36, RRP7A, UTP15, UTP18, UTP4, WDR43, WDR75.
NOC4L is acted on by [activation] BOP1, FTSJ3, NCL, NIP7, NOL12, RBM28, RPS11, RPS13, RPS15A, RPS16, RPS23, RPS24, RPS27, RPS27L, RPS28, RPS3A, RPS5, RPS8, RRP1.
NOC4L is acted on by [catalysis] C1D, EXOSC1, EXOSC2, EXOSC3, EXOSC4, EXOSC6, EXOSC7, EXOSC8, EXOSC9, MPHOSPH6.
NOC4L is functionally linked, without direction, to [same complex] BMS1, DCAF13, DDX47, DDX49, DDX52, DHX37, EMG1, FBL, IMP3, IMP4, KRR1, MPHOSPH10, NOP14, NOP56, NOP58, PDCD11, PWP2, RCL1, RRP9, SNU13, TBL3, UTP11, UTP14A, UTP20, UTP25, UTP3, UTP6, WDR3, WDR36, WDR46.